# TRAF-interacting protein with FHA domain-containing protein B
KEGG ortholog K23835
Symbol: TIFB

Functional classification:
  KEGG Orthology (KO) > Not Included in Pathway or Brite > Unclassified: signaling and cellular processes > Signaling proteins

Genes in model organisms:
  Homo sapiens (human): TIFAB
  Mus musculus (house mouse): Tifab
  Rattus norvegicus (rat): Tifab

References:
  Matsumura T et al. TIFAB inhibits TIFA, TRAF-interacting protein with a forkhead-associated domain. Biochem Biophys Res Commun 317:230-4 (2004) doi:10.1016/j.bbrc.2004.03.030
